Organism: Bos taurus
Type: enzyme
EC: 2.7.11.1
General function: Involved in ATP binding
Specific function: Catalytic subunit of a constitutively active serine/threonine-protein kinase complex that phosphorylates a large number of substrates containing acidic residues C-terminal to the phosphorylated serine or threonine. Regulates numerous cellular processes, such as cell cycle progression, apoptosis and transcription, as well as viral infection. May act as a regulatory node which integrates and coordinates numerous signals leading to an appropriate cellular response. During mitosis, functions as a component of the p53/TP53-dependent spindle assembly checkpoint (SAC) that maintains cyclin-B-CDK1 activity and G2 arrest in response to spindle damage. Also required for p53/TP53-mediated apoptosis, phosphorylating 'Ser-392' of p53/TP53 following UV irradiation. Can also negatively regulate apoptosis. Phosphorylates the caspases CASP9 and CASP2 and the apoptotic regulator NOL3. Phosphorylation protects CASP9 from cleavage and activation by CASP8, and inhibits the dimerization of CASP2 and activation of CASP8. Regulates transcription by direct phosphorylation of RNA polymerases I, II, III and IV. Also phosphorylates and regulates numerous transcription factors including NF-kappa-B, STAT1, CREB1, IRF1, IRF2, ATF1, SRF, MAX, JUN, FOS, MYC and MYB. Phosphorylates Hsp90 and its co-chaperones FKBP4 and CDC37, which is essential for chaperone function. Regulates Wnt signaling by phosphorylating CTNNB1 and the transcription factor LEF1. Acts as an ectokinase that phosphorylates several extracellular proteins (By similarity).

## Associated metabolites
ADP

Protein: Casein kinase II subunit alpha' (gene CSNK2A2, UniProt P20427, BMDBP01187)